Reaction: D-glucose 6-phosphate (MNXM1364111) + hydroquinone (MNXM376) = arbitin-6-phoshate (MNXM16142) + H2O (WATER)
Not balanced or not checked.
Compounds:
- D-glucose 6-phosphate (MNXM1364111; chebi:61548), C6H11O9P, charge -2, SMILES O=P([O-])([O-])OC[C@H]1OC(O)[C@H](O)[C@@H](O)[C@@H]1O
- hydroquinone (MNXM376; chebi:17594), C6H6O2, charge 0, SMILES OC1=CC=C(O)C=C1
- arbitin-6-phoshate (MNXM16142; seedM:cpd16147)
- H2O (WATER; mnx:WATER), H2O, charge 0, SMILES [H]O[H]

The same reaction in each source database:
- ModelSEED: H2O + arbitin-6-phoshate = D-glucose-6-phosphate + Quinol

Names: rbs_162

Source identifiers: ModelSEED rxn11065
MetaNetX MNXR136456
